MNXR175811: RXN-9723.c

Reaction: Ephdine (MNXM1369089) = (-)-epigallocatechin (MNXM6489)
Not balanced or not checked.
Compounds:
- Ephdine (MNXM1369089; seedM:cpd03505), C15H9O7, charge -1, SMILES O=C1C=C([O-])C=C2OC(C3=CC(O)=C(O)C(O)=C3)C(=O)C=C12
- (-)-epigallocatechin (MNXM6489; chebi:42255), C15H14O7, charge 0, SMILES OC1=CC2=C(C[C@@H](O)[C@@H](C3=CC(O)=C(O)C(O)=C3)O2)C(O)=C1
EC numbers: 1.3.1.77 (anthocyanidin reductase [(2R,3R)-flavan-3-ol-forming])

The same reaction in each source database:
- ModelSEED rxn21054 (RXN-9723.c): 5 H+ + Ephdine = (-)-Epigallocatechin
